Organism: Homo sapiens

Complexes listed under this subunit:
- laminin-8 complex: [this subunit] [Compleat; PMID 15894315, 16289578]
- laminin-2 complex: [this subunit], LAMC2 [Compleat; PMID 15894315, 16289578]
- Laminin-213 complex: [this subunit], LAMA2, LAMC3 [ComplexPortal; PMID 17453709, 14755292]

Subunit: LAMB1